Caption: Proposed model of methylglyoxal detoxification via glyoxalase pathway proteins in various subcellular organelles of sorghum. Cellular defence against MG probably involves four different sub-cellular compartments viz. cytosol, chloroplast, mitochondria and nucleus. Cytosolic MG produced as an off shoot of glycolysis is converted to SLG by SbGLYI-10/11 which is further converted to D-lactate by SbGLYII-3. The conversion of D-lactate to pyruvate is catalysed either by SbDLDH-3, 4.1 or 4.2. Both in the mitochondria as well as chloroplast, MG detoxification is predicted to be catalysed by the same SbGLYI and SbGLYII proteins. D-lactate produced in the chloroplast can be converted to pyruvate either by cytosolic SbDLDH protein or transported in the mitochondria. In mitochondria, D-lactate is converted to pyruvate by SbDLDH-1/2 protein. Pyruvate is then fed into the Kreb’s cycle. In the nucleus, SbGLYI-8/SbGLYI-8.1, may catalyse the conversion of MG to SLG. Nuclear export of SLG is proposed as no nuclear GLYII could be predicted in the sorghum genome. TPI-Triose phosphate isomerase, GSH-Glutathione, G3P-Glyceraldehyde-3-Phosphate, F-1,-6-BP- Fructose-1,6-bisphosphate, Ru-1,5-BP- Ribulose-1,5, bisphosphate, PGA- Phosphoglyceraldehyde
Paper: From methylglyoxal to pyruvate: a genome-wide study for the identification of glyoxalases and D-lactate dehydrogenases in Sorghum bicolor. Bidisha Bhowal, et al. BMC Genomics. 2020;21:145. PMC7011430, F9
Pathway figure: Proposed model of methylglyoxal detoxification via glyoxalase pathway proteins in various subcellular organelles of sorghum
